Putrescine biosynthesis via agmatine pathway in Escherichia coli (strain K12)

Class: Amine and polyamine biosynthesis

Sub-pathway: putrescine from agmatine
Step 1 of 1: Agmatinase, gene speB (b2937), UniProt P60651, EC 3.5.3.11
  agmatine + H2O = urea + putrescine [RHEA:13929]
  Cofactors: Mn(2+)
  Regulation: The expression of auh activity is antagonistically regulated by cyclic AMP and agmatine. In the presence of the cAMP receptor protein, cAMP represses the expression of AUH, while agmatine induces it.
  Function: Catalyzes the formation of putrescine from agmatine.
